Equation: a ubiquinone + NADH + 5 H(+)(in) = a ubiquinol + NAD(+) + 4 H(+)(out)
Left side:
- a ubiquinone: POLYMER:9565; formula C9H10O4(C5H8)n, charge (0)(0)n; polymer of CHEBI:16389
- NADH [NADH(2−)]: CHEBI:57945; formula C21H27N7O14P2, charge -2; SMILES NC(=O)C1=CN([C@@H]2O[C@H](COP(=O)([O-])OP(=O)([O-])OC[C@H]3O[C@@H](n4cnc5c(N)ncnc54)[C@H](O)[C@@H]3O)[C@@H](O)[C@H]2O)C=CC1
- 5 x H(+) [hydron] (inside): CHEBI:15378; formula H, charge 1; SMILES [H+]
Right side:
- a ubiquinol: POLYMER:9566; formula C9H12O4(C5H8)n, charge (0)(0)n; polymer of CHEBI:17976
- NAD(+) [NAD(1−)]: CHEBI:57540; formula C21H26N7O14P2, charge -1; SMILES NC(=O)c1ccc[n+]([C@@H]2O[C@H](COP(=O)([O-])OP(=O)([O-])OC[C@H]3O[C@@H](n4cnc5c(N)ncnc54)[C@H](O)[C@@H]3O)[C@@H](O)[C@H]2O)c1
- 4 x H(+) [hydron] (outside): CHEBI:15378; formula H, charge 1; SMILES [H+]
Status: approved, transport across a membrane, chemically balanced.
Specific form of: a quinone + NADH + 5 H(+)(in) = a quinol + NAD(+) + 4 H(+)(out) (RHEA:57888)

Enzymes curated in Swiss-Prot (1385 proteins, 611 organisms):
- Bos taurus (Bovine): MT-ND1 (P03887; experimental; PMID:3141400); MT-ND2 (P03892; by similarity); MT-ND3 (P03898; by similarity); MT-ND4L (P03902; physiological direction left-to-right; curator inference; PMID:18721790, PMID:25209663); MT-ND4 (P03910; by similarity); MT-ND5 (P03920; by similarity); MT-ND6 (P03924; by similarity); NDUFV2 (P04394; physiological direction left-to-right; curator inference; PMID:10852722, PMID:18721790, PMID:25209663, PMID:27509854); NDUFS1 (P15690; by similarity); NDUFS2 (P17694; by similarity); NDUFS3 (P23709; by similarity); NDUFV1 (P25708; physiological direction left-to-right; curator inference; PMID:10852722, PMID:18721790, PMID:25209663, PMID:27509854); NDUFS7 (P42026; by similarity); NDUFS8 (P42028; by similarity)
- Homo sapiens (Human): NDUFS8 (O00217; experimental; PMID:22499348); NDUFS7 (O75251; experimental; PMID:17275378); NDUFS2 (O75306; experimental; PMID:22036843, PMID:30922174); NDUFS3 (O75489; experimental; PMID:14729820, PMID:30140060); MT-ND1 (P03886; experimental; PMID:1959619); MT-ND2 (P03891; experimental; PMID:16996290); MT-ND3 (P03897; experimental; PMID:25118196); MT-ND4L (P03901; physiological direction left-to-right; curator inference; PMID:28844695); MT-ND4 (P03905; experimental; PMID:15250827, PMID:8344246, PMID:8644732); MT-ND5 (P03915; experimental; PMID:15250827); MT-ND6 (P03923; experimental; PMID:14595656, PMID:8644732); NDUFV2 (P19404; physiological direction left-to-right; curator inference; PMID:28844695); NDUFS1 (P28331; experimental; PMID:30879903, PMID:31557978); NDUFV1 (P49821; physiological direction left-to-right; curator inference; PMID:28844695)
- Mus musculus (Mouse): Mtnd1 (P03888; by similarity); mt-Nd2 (P03893; by similarity); mt-Nd3 (P03899; by similarity); Mtnd4l (P03903; physiological direction left-to-right; curator inference; PMID:29915388); Mtnd4 (P03911; by similarity); Mtnd5 (P03921; by similarity); Mtnd6 (P03925; experimental; PMID:9707444); Ndufs8 (Q8K3J1; by similarity); Ndufs1 (Q91VD9; experimental; PMID:27799543, PMID:32072193); Ndufs2 (Q91WD5; experimental; PMID:26437605, PMID:29887397, PMID:31297047); Ndufv1 (Q91YT0; physiological direction left-to-right; curator inference; PMID:29915388); Ndufv2 (Q9D6J6; physiological direction left-to-right; by similarity); Ndufs7 (Q9DC70; by similarity); Ndufs3 (Q9DCT2; experimental; PMID:31916679, PMID:33148885)
- Rattus norvegicus (Rat): Mt-nd1 (P03889; by similarity); Mt-nd6 (P03926; by similarity); Mt-nd3 (P05506; by similarity); Mt-nd4l (P05507; physiological direction left-to-right; by similarity); Mt-nd4 (P05508; by similarity); Mt-nd5 (P11661; by similarity); Mt-nd2 (P11662; by similarity); Ndufv2 (P19234; physiological direction left-to-right; by similarity); Ndufs2 (Q641Y2; experimental; PMID:30922174); Ndufs1 (Q66HF1; by similarity)
- Acanthamoeba castellanii (Amoeba): ND6 (Q37371); ND5 (Q37372); NAD11 (Q37373); ND4 (Q37375); ND2 (Q37376); ND4L (Q37379); ND1 (Q37381); ND3 (Q37382); NAD9 (Q37383); NAD7 (Q37384)
- Acinonyx jubatus (Cheetah): MT-ND4L (Q71RU5; physiological direction left-to-right; by similarity)
- Aedes aegypti (Yellowfever mosquito) (Culex aegypti): mt:ND2 (B0FWC6); mt:ND3 (B0FWD2); mt:ND5 (B0FWD3); mt:ND4L (B0FWD5); mt:ND6 (B0FWD6); mt:ND1 (B0FWD8); mt:ND4 (Q1HR20)
- Aethia cristatella (Crested auklet): MT-ND6 (P43189)
- Aethia psittacula (Parakeet auklet) (Cyclorrhynchus psittacula): MT-ND6 (P43199)
- Aethia pusilla (Least auklet) (Uria pusilla): MT-ND6 (P43190)
- Aethia pygmaea (Whiskered auklet) (Alca pygmaea): MT-ND6 (P43191)
- Agkistrodon contortrix contortrix (Southern copperhead): MT-ND4 (P92492)
- Agkistrodon piscivorus piscivorus (Eastern cottonmouth): MT-ND4 (P92503)
- Ailuropoda melanoleuca (Giant panda): MT-ND2 (Q534B1; by similarity)
- Ailurus fulgens (Himalayan red panda): MT-ND4L (Q3L6W1; physiological direction left-to-right; by similarity); MT-ND3 (Q3L6W3; by similarity); MT-ND2 (Q534E0; by similarity)
- Albinaria caerulea (Land snail): ND1 (P48897); ND2 (P48902); ND3 (P48907); ND4 (P48914); ND5 (P48918); ND6 (P48922); ND4L (P48928)
- Albinaria turrita (Door snail) (Clausilia turrita): ND6 (Q08084)
- Alca torda (Razorbill): MT-ND6 (P43193)
- Alexandromys kikuchii (Taiwan vole) (Microtus kikuchii): MT-ND4L (Q953H3; physiological direction left-to-right; by similarity)
- Alle alle (Dovekie) (Alca alle): MT-ND6 (P43192)
- Alligator mississippiensis (American alligator): MT-ND1 (O47868); MT-ND3 (O47874)
- Allium cepa (Onion): ND3 (Q96007)
- Allocebus trichotis (Hairy-eared dwarf lemur) (Cheirogaleus trichotis): MT-ND4L (Q955T4; physiological direction left-to-right; by similarity)
- Allomyces macrogynus: ND5 (P50365); ND3 (Q37399); ND4L (Q37403)
- Anas acuta (Northern pintail): MT-ND2 (O63767)
- Anas capensis (Cape teal) (African Cape teal): MT-ND2 (O63796)
- Anas platyrhynchos (Mallard) (Anas boschas): MT-ND1 (P50658); MT-ND6 (Q06059)
- Anopheles albimanus (New world malaria mosquito): ND6 (Q33635); ND2 (Q33636)
- Anopheles arabiensis (Mosquito): ND4 (P51898); ND5 (P51899)
- Anopheles gambiae (African malaria mosquito): mt:ND1 (P34846); mt:ND2 (P34848); mt:ND3 (P34850); mt:ND4 (P34852); mt:ND5 (P34854); mt:ND6 (P34856); mt:ND4L (P34858)
- Anopheles quadriannulatus (Mosquito): ND5 (Q31696)
- Anopheles quadrimaculatus (Common malaria mosquito): ND1 (P33502); ND2 (P33503); ND3 (P33509); ND5 (P33510); ND4 (P33511); ND4L (P33512); ND6 (P33513)
- Anser caerulescens (Snow goose) (Chen caerulescens): MT-ND5 (Q31651)
- Aotus trivirgatus (Three-striped night monkey) (Douroucouli): MT-ND4L (Q7YEL1; physiological direction left-to-right; by similarity)
- Apis mellifera ligustica (Common honeybee) (Italian honeybee): ND1 (P34847); ND2 (P34849); ND3 (P34851); ND4 (P34853); ND5 (P34855); ND6 (P34857); ND4L (P34859)
- Aquarana catesbeiana (American bullfrog) (Rana catesbeiana): MT-ND1 (P16672); MT-ND2 (P16673)
- Arabidopsis thaliana (Mouse-ear cress): ND2 (O05000); At4g02580 (O22769); ND5 (P29388); ND6 (P60497); ND3 (P92533); ND1 (P92558); NAD7 (P93306); ND4 (P93313); ND4L (Q04614); At5g11770 (Q42577); At1g79010 (Q42599); NAD9 (Q95748); EMB1467 (Q9FGI6); At5g08530 (Q9FNN5); At1g16700 (Q9FX83)
- Arbacia lixula (Black urchin) (Echinus lixula): ND4 (P34941); ND5 (Q33753); ND1 (Q33756)
- Arctocephalus australis (South American fur seal) (Phoca australis): MT-ND4L (Q679A2; physiological direction left-to-right; by similarity)
- Arctocephalus forsteri (New Zealand fur seal) (Arctocephalus australis forsteri): MT-ND4L (Q8M154; physiological direction left-to-right; by similarity)
- Arctocephalus pusillus (Cape fur seal): MT-ND4L (Q08HJ3; physiological direction left-to-right; by similarity)
- Arctocephalus townsendi (Guadalupe fur seal) (Arctocephalus philippii subsp. townsendi): MT-ND4L (Q08HF4; physiological direction left-to-right; by similarity)
- Artemia franciscana (Brine shrimp) (Artemia sanfranciscana): ND2 (Q37704); ND3 (Q37709); ND5 (Q37710); ND4 (Q37711); ND6 (Q37712); ND1 (Q37714); ND4L (Q37751)
- Artemia salina (Brine shrimp): ND1 (P19040); ND2 (P19042); ND3 (P19043); ND4 (P19046); ND5 (P19047); ND6 (P19048); ND4L (P19049)
- Artibeus jamaicensis (Jamaican fruit-eating bat): MT-ND4L (O99602; physiological direction left-to-right; by similarity)
- Ascaris suum (Pig roundworm) (Ascaris lumbricoides): ND6 (P24873); ND4L (P24874); ND1 (P24875); ND2 (P24877); ND4 (P24880); ND3 (P24883); ND5 (P24884)
- Aspergillus amstelodami: ND4 (P03913)
- Aspergillus nidulans (Emericella nidulans): nd4 (P03914); nd5 (P11628); nd3 (P15956)
- Aspergillus niger: nd4L (Q5YF91); nad5 (Q6QU67); NUO51 (Q92406)
- Aspergillus tubingensis: nd4L (Q5S589)
- Asterias forbesi (Forbes' starfish): ND1 (P23649)
- Ateles paniscus (Red-faced black spider monkey) (Simia paniscus): MT-ND1 (O78693; by similarity)
- Atropoides picadoi (Picado's pit viper) (Porthidium picadoi): MT-ND4 (O03695)
- Avahi cleesei (Bemaraha woolly lemur): MT-ND3 (A8DQK7; by similarity); MT-ND4L (A8DQK8; physiological direction left-to-right; by similarity); MT-ND4 (A8DQK9; by similarity)
- Avahi laniger (Eastern woolly lemur): MT-ND4L (Q9B8T9; physiological direction left-to-right; by similarity)
- Avahi occidentalis (Western woolly lemur): MT-ND4L (Q05F85; physiological direction left-to-right; by similarity)
- Avahi unicolor (Sambirano woolly lemur): MT-ND3 (A8DQI7; by similarity); MT-ND4L (A8DQI8; physiological direction left-to-right; by similarity); MT-ND4 (A8DQI9; by similarity)
- Azemiops feae (Fea's viper): MT-ND4 (P92494)
- Bacillus subtilis (strain 168): ahpF (P42974)
- Baiomys taylori (Northern pygmy mouse): MT-ND3 (O21584; by similarity)
- Balaena mysticetus (Bowhead whale): MT-ND4L (Q70S32; physiological direction left-to-right; by similarity)
- Balaenoptera bonaerensis (Antarctic minke whale) (Balaenoptera acutorostrata subsp. bonaerensis): MT-ND4L (Q69B66; physiological direction left-to-right; by similarity)
- Balaenoptera borealis (Sei whale) (Pollack whale): MT-ND4L (Q598Z5; physiological direction left-to-right; by similarity)
- Balaenoptera musculus (Blue whale): MT-ND1 (P41296; by similarity); MT-ND2 (P41297; by similarity); MT-ND4 (P41298; by similarity); MT-ND5 (P41299; by similarity); MT-ND6 (P41300; by similarity); MT-ND4L (P41301; physiological direction left-to-right; by similarity); MT-ND3 (P68307; by similarity)
- Balaenoptera omurai (Omura's baleen whale): MT-ND4L (Q25CE8; physiological direction left-to-right; by similarity)
- Balaenoptera physalus (Fin whale) (Balaena physalus): MT-ND1 (P24967; by similarity); MT-ND2 (P24970; by similarity); MT-ND4 (P24975; by similarity); MT-ND4L (P24976; physiological direction left-to-right; by similarity); MT-ND5 (P24978; by similarity); MT-ND6 (P24980; by similarity); MT-ND3 (P68308; by similarity)
- Balantiopteryx plicata (Gray sac-winged bat) (Peters' sac-winged bat): MT-ND2 (Q330H3; by similarity)
- Berardius bairdii (Baird's beaked whale) (North Pacific bottle-nosed whale): MT-ND4L (Q70RV4; physiological direction left-to-right; by similarity)
- Beta trigyna (Caucasian wild beet): NAD9 (Q33994)
- Beta vulgaris (Sugar beet): ND2 (P15688); NAD9 (Q37787)
- Boneia bidens (Manado fruit bat) (Rousettus bidens): MT-ND2 (Q330B1; by similarity)
- Bos grunniens (Wild yak) (Bos mutus grunniens): MT-ND6 (Q5ULB0; by similarity); MT-ND4 (Q5Y4Q1; by similarity); MT-ND4L (Q5Y4Q2; physiological direction left-to-right; by similarity); MT-ND3 (Q5Y4Q3; by similarity); MT-ND2 (Q5Y4Q9; by similarity); MT-ND1 (Q5Y4R0; by similarity)
- Bos indicus (Zebu): MT-ND5 (Q576B4; by similarity); MT-ND4 (Q576B5; by similarity); MT-ND4L (Q6EMS3; physiological direction left-to-right; by similarity); MT-ND2 (Q6EMT0; by similarity); MT-ND1 (Q6EMT1; by similarity); MT-ND6 (Q71PB7; by similarity); MT-ND3 (Q8WAB4; by similarity)
- Bothriechis lateralis (Side-striped palm pitviper): MT-ND4 (O03700)
- Bothriechis schlegelii (Eyelash palm pitviper): MT-ND4 (O03701)
- Bothrocophias hyoprora (Amazonian hognose viper) (Porthidium hyoprora): MT-ND4 (O03763)
- Bothrops asper (Terciopelo): MT-ND4 (O03697)
- Bothrops bilineatus (Green jararaca) (Bothriopsis bilineata): MT-ND4 (O03698)
- Bothrops erythromelas (Caatinga lance head): MT-ND4 (O03699)
- Brachyramphus brevirostris (Kittlitz's murrelet) (Uria brevirostris): MT-ND6 (P43194)
- Brachyramphus marmoratus (Marbled murrelet): MT-ND6 (P43195)
- Bradypus tridactylus (Pale-throated three-toed sloth): MT-ND4L (Q58F86; physiological direction left-to-right; by similarity)
- Bradypus variegatus (Brown-throated three-toed sloth): MT-ND1 (O78701)
- Branchiostoma floridae (Florida lancelet) (Amphioxus): ND4 (O47423); ND5 (O47430); ND2 (O47434); ND6 (P69232); ND1 (P69234); ND3 (P69236); ND4L (P69238)
- Branchiostoma lanceolatum (Common lancelet) (Amphioxus lanceolatum): ND2 (O21001); ND4 (O79421); ND5 (O79422); ND6 (P69233); ND1 (P69235); ND3 (P69237); ND4L (P69239)
- Brassica campestris (Field mustard): ND6 (P60498); ND4 (Q04050)
- Brassica napus (Rape): ND3 (P68160)
- Brassica oleracea (Wild cabbage): (P42027)
- Cabassous unicinctus (Southern naked-tailed armadillo) (Dasypus unicinctus): MT-ND1 (O78700)
- Caenolestes fuliginosus (Shrew opossum): MT-ND4L (Q70XH7; physiological direction left-to-right; by similarity)
- Caenorhabditis briggsae: nduf-7 (A8XFG2; by similarity); nd4l (Q8HEB9); nd6 (Q8HEC0); nd2 (Q8HEC1); nd1 (Q8HEC4)
- Caenorhabditis elegans: nduo-6 (P24885); ndfl-4 (P24886); nduo-1 (P24887; by similarity); nduo-2 (P24889); nduo-4 (P24892; by sequence model); nduo-3 (P24895); nduo-5 (P24896); nduv-2 (Q20719); ndus-8 (Q22619; by similarity); gas-1 (Q93873); nduf-7 (Q94360)
- Cafeteria roenbergensis (Marine flagellate): NAD7 (Q9TAJ7)
- Caiman crocodilus (Spectacled caiman) (Caiman sclerops): MT-ND4 (Q34076)
- Calidris maritima (Purple sandpiper) (Erolia maritima): MT-ND6 (P43196)
- Callorhinus ursinus (Northern fur seal): MT-ND4L (Q08HL9; physiological direction left-to-right; by similarity)
- Calloselasma rhodostoma (Malayan pit viper) (Agkistrodon rhodostoma): MT-ND4 (P92613)
- Calomys callosus (Large vesper mouse): MT-ND3 (O21554; by similarity)
- Calomys laucha (Small vesper mouse): MT-ND4L (O21783; physiological direction left-to-right; by similarity)
- Calomys musculinus (Drylands vesper mouse): MT-ND4L (Q7GF83; physiological direction left-to-right; by similarity)
- Candida albicans (strain SC5314 / ATCC MYA-2876) (Yeast): ALI1 (A0A1D8PJ73; by similarity); CAALFM_CR10140WA (A0A1D8PU51; by similarity); NAD4 (Q9B8C8); NAD5 (Q9B8C9); NAD4L (Q9B8D0); NAD3 (Q9B8D1); NAD2 (Q9B8D2); NAD1 (Q9B8D6); NAD6 (Q9B8D7)
- Candida maltosa (Yeast): ALI1 (Q00673)
- Canis latrans (Coyote): MT-ND4L (Q1HK43; physiological direction left-to-right; by similarity)
- Canis lupus (Gray wolf): MT-ND6 (Q1HK79; by similarity); MT-ND5 (Q1HK80; by similarity); MT-ND4L (Q3L6Y4; physiological direction left-to-right; by similarity); MT-ND4 (Q3L6Y5; by similarity); MT-ND3 (Q3L6Y6; by similarity); MT-ND1 (Q3L6Y8); MT-ND2 (Q85PR2; by similarity)
- Canis lupus familiaris (Dog) (Canis familiaris): NDUFV2 (P49820); MT-ND1 (P92604; by similarity); MT-ND6 (Q9ZZ56; by similarity); MT-ND5 (Q9ZZ57; by similarity); MT-ND4 (Q9ZZ58; by similarity); MT-ND4L (Q9ZZ59; physiological direction left-to-right; by similarity); MT-ND3 (Q9ZZ60; by similarity); MT-ND2 (Q9ZZ65; by similarity)
- Canis rufus (Red wolf) (Canis lupus rufus): MT-ND2 (Q2TGY6; by similarity)
- Caperea marginata (Pigmy right whale) (Balaena marginata): MT-ND4 (Q598S9; by similarity); MT-ND4L (Q70S19; physiological direction left-to-right; by similarity)
- Capra hircus (Goat): MT-ND2 (Q36346; by similarity); MT-ND4L (Q7YBC1; physiological direction left-to-right; by similarity)
- Carassius auratus (Goldfish): MT-ND1 (O78679); MT-ND2 (O78680); MT-ND3 (O78686); MT-ND4 (O78687); MT-ND5 (O78688); MT-ND6 (O78689); MT-ND4L (P67783; physiological direction left-to-right; by similarity)
- Cardioderma cor (Heart-nosed bat): MT-ND2 (Q330F2; by similarity)
- Carlito syrichta (Philippine tarsier) (Tarsius syrichta): MT-ND4 (Q36150); MT-ND5 (Q36151; by similarity)
- Causus rhombeatus (Rhombic night adder): MT-ND4 (O03707)
- Cebus albifrons (White-fronted capuchin): MT-ND4L (Q94ZL2; physiological direction left-to-right; by similarity)
- Cephalopachus bancanus (Western tarsier) (Tarsius bancanus): MT-ND4L (Q8SJ54; physiological direction left-to-right; by similarity)
- Cepphus columba (Pigeon guillemot): MT-ND6 (P43197)
- Cepphus grylle (Black guillemot) (Alca grylle): MT-ND6 (P43198)
- Ceratitis capitata (Mediterranean fruit fly) (Tephritis capitata): ND4 (Q34048); ND4L (Q34049); ND6 (Q34050); ND5 (Q34052)
- Ceratotherium simum (White rhinoceros) (Square-lipped rhinoceros): MT-ND2 (O03197; by similarity); MT-ND3 (O03202; by similarity); MT-ND4L (O03203; physiological direction left-to-right; by similarity); MT-ND4 (O03204; by similarity); MT-ND5 (O03205; by similarity); MT-ND6 (O03206; by similarity); MT-ND1 (O03850; by similarity)
- Cerrophidion godmani (Porthidium godmani) (Bothrops godmani): MT-ND4 (O03703)
- Cervus elaphus (Red deer): MT-ND4L (Q2V091; physiological direction left-to-right; by similarity)
- Chalinolobus tuberculatus (New Zealand long-tailed bat): MT-ND4L (Q9G3R5; physiological direction left-to-right; by similarity)
- Cheirogaleus medius (Fat-tailed dwarf lemur): MT-ND4L (Q05F77; physiological direction left-to-right; by similarity)
- Cheiromeles parvidens (Lesser naked bat) (Sulawesi naked bat): MT-ND2 (Q330E6; by similarity)
- Chimaera monstrosa (Rabbit fish): MT-ND5 (Q94RJ2)
- Chiroderma trinitatum (Little big-eyed bat): MT-ND4L (Q1HV35; physiological direction left-to-right; by similarity)
- Chiroderma villosum (Hairy big-eyed bat): MT-ND4L (Q1HV38; physiological direction left-to-right; by similarity)
- Chlamydomonas reinhardtii (Chlamydomonas smithii): ND5 (P08739); ND2 (P08740); ND6 (P10329); ND1 (P11658); ND4 (P20113)
- Chlorocebus aethiops (Green monkey) (Cercopithecus aethiops): MT-ND4L (Q50DL2; physiological direction left-to-right; by similarity)
- Chlorocebus sabaeus (Green monkey) (Simia sabaea): MT-ND4L (Q1AL67; physiological direction left-to-right; by similarity)
- Choloepus didactylus (Southern two-toed sloth) (Bradypus didactylus): MT-ND4L (Q58F73; physiological direction left-to-right; by similarity); MT-ND1 (Q70Y30)
- Chondrus crispus (Carrageen Irish moss) (Polymorpha crispa): ND1 (P48898); ND2 (P48903); ND3 (P48910); ND4 (P48915); ND5 (P48920); ND6 (P48924); ND4L (P48930)
- Chrotopterus auritus (Peters's woolly false vampire bat): MT-ND2 (Q330D8)
- Chrysochloris asiatica (Cape golden mole): MT-ND4L (Q7Y8I6; physiological direction left-to-right; by similarity)
- Citrullus lanatus (Watermelon) (Citrullus vulgaris): ND1 (P08834)
- Civettictis civetta (African civet): MT-ND2 (Q85PQ8; by similarity)
- Cnephaeus nilssonii (Northern bat) (Eptesicus nilssonii): MT-ND1 (Q8M880; by similarity)
- Coelops frithii (East Asian tailless leaf-nosed bat): MT-ND1 (Q8M896)
- Colobus guereza (Mantled guereza) (Eastern black-and-white colobus monkey): MT-ND4L (Q5BU77; physiological direction left-to-right; by similarity)
- Coturnix japonica (Japanese quail) (Coturnix coturnix japonica): MT-ND1 (P24968); MT-ND2 (P24971); MT-ND6 (P24981)
- Crocidura gueldenstaedtii (Gueldenstaedt's white-toothed shrew) (Crocidura suaveolens gueldenstaedtii): MT-ND2 (Q71MY6)
- Crocidura hildegardeae (Hildegarde's shrew): MT-ND2 (Q2TQ14)
- Crocidura russula (Greater white-toothed shrew): MT-ND4L (Q5G7X0; physiological direction left-to-right; by similarity)
- Crotalus adamanteus (Eastern diamondback rattlesnake): MT-ND4 (O03702)
- Crotalus concolor (Midget faded rattlesnake) (Crotalus oreganus concolor): MT-ND4 (O03710)
- Crotalus lepidus (Banded rock rattlesnake) (Caudisonia lepida): MT-ND4 (O03704)
- Cryphonectria parasitica (Chestnut blight fungus) (Endothia parasitica): ND5 (Q8HHD2); ND4L (Q8HHD3)
- Cryptococcus neoformans (strain H99 / ATCC 208821 / CBS 10515 / FGSC 9487) (Cryptococcus neoformans var. grubii serotype A): ND5 (Q85T01)
- Cyanidium caldarium (Red alga): ND1 (P48899); ND2 (P48904); ND3 (P48911); ND6 (P48925)
- Cyclopes didactylus (Silky anteater) (Myrmecophaga didactyla): MT-ND1 (Q70Y28)
- Cynictis penicillata (Yellow mongoose): MT-ND2 (Q85PQ7; by similarity)
- Cyprinus carpio (Common carp): MT-ND1 (P24969); MT-ND2 (P24972); MT-ND3 (P24974); MT-ND5 (P24979); MT-ND6 (P24982); MT-ND4L (P67784; physiological direction left-to-right; by similarity)
- Cystophora cristata (Hooded seal) (Phoca cristata): MT-ND4L (Q679A8; physiological direction left-to-right; by similarity)
- Dactylopsila trivirgata (Striped possum): MT-ND4L (Q1MWH8; physiological direction left-to-right; by similarity)
- Dalbulus charlesi (Leafhopper): MT-ND1 (O63623)
- Danio rerio (Zebrafish) (Brachydanio rerio): mt-nd6 (Q9MIX9; by similarity); mt-nd5 (Q9MIY0; by similarity); mt-nd4 (Q9MIY1; by similarity); mt-nd4l (Q9MIY2; physiological direction left-to-right; by similarity); mt-nd3 (Q9MIY3; by similarity); mt-nd2 (Q9MIY9; by similarity); mt-nd1 (Q9MIZ0; by similarity)
- Dasypus kappleri (Great long-nosed armadillo): MT-ND1 (Q70Y27)
- Dasypus novemcinctus (Nine-banded armadillo): MT-ND1 (O21325); MT-ND2 (O21326; by similarity); MT-ND3 (O21332; by similarity); MT-ND4L (O21333; physiological direction left-to-right; by similarity); MT-ND4 (O21334; by similarity); MT-ND5 (O21335); MT-ND6 (O21336)
- Dasyurus hallucatus (Northern quoll) (Satanellus hallucatus): MT-ND4L (Q32UT4; physiological direction left-to-right; by similarity)
- Daubentonia madagascariensis (Aye-aye) (Sciurus madagascariensis): MT-ND4L (Q94NY9; physiological direction left-to-right; by similarity)
- Debaryomyces hansenii (strain ATCC 36239 / CBS 767 / BCRC 21394 / JCM 1990 / NBRC 0083 / IGC 2968) (Yeast) (Torulaspora hansenii): ND6 (A9RAG2); ND1 (A9RAG3); ND2 (A9RAG4); ND3 (A9RAG5); ND5 (A9RAH0); ND4L (A9RAH1); ND4 (A9RAH8)
- Deinagkistrodon acutus (Hundred-pace snake) (Agkistrodon acutus): MT-ND4 (P92623)
- Delphinapterus leucas (Beluga whale): MT-ND4L (Q69B76; physiological direction left-to-right; by similarity)
- Diaemus youngi (White-winged vampire bat): MT-ND1 (Q8M889)
- Dictyostelium citrinum (Slime mold): nad4L (P0C5X9); nad11 (Q2LCP5); nad5 (Q2LCP6); nad4 (Q2LCP7); nad2 (Q2LCP8); nad3 (Q2LCR0); nad1 (Q2LCR1); nad6 (Q2LCR2); nad9 (Q2LCR4); nad7 (Q2LCR5)
- Dictyostelium discoideum (Social amoeba): nad4 (O21047); nad2 (O21048); nad9 (P22237); nad7 (Q23883); nad11 (Q34312); nad5 (Q34313); nad3 (Q37312); nad1 (Q37313); nad6 (Q37314); ndufv2 (Q54F10); ndufv1 (Q54I90); DDB_G0270104 (Q55CD9); nad4L (Q9XK79)
- Didelphis virginiana (North American opossum) (Didelphis marsupialis virginiana): MT-ND1 (P41304); MT-ND2 (P41305); MT-ND3 (P41306; by similarity); MT-ND4L (P41307; physiological direction left-to-right; by similarity); MT-ND4 (P41308); MT-ND5 (P41309); MT-ND6 (P41315; by similarity)
- Distoechurus pennatus (Feather-tailed possum): MT-ND4L (Q1MWK4; physiological direction left-to-right; by similarity)
- Dobsonia minor (Lesser bare-backed fruit bat): MT-ND2 (Q330A8; by similarity)
- Drosophila affinis (Fruit fly): mt:ND1 (P51926)
- Drosophila algonquin (Fruit fly): mt:ND1 (P84301)
- Drosophila ambigua (Fruit fly): mt:ND1 (P84303)
- Drosophila azteca (Fruit fly): mt:ND1 (P84300)
- Drosophila bifasciata (Fruit fly): mt:ND1 (P51930)
- Drosophila guanche (Fruit fly): mt:ND1 (P51931)
- Drosophila madeirensis (Fruit fly): mt:ND1 (P51932)
- Drosophila mauritiana (Fruit fly): mt:ND2 (P29867)
- Drosophila melanogaster (Fruit fly): mt:ND2 (P03896); mt:ND1 (P18929); mt:ND3 (P18930); mt:ND4 (P18931); mt:ND5 (P18932); mt:ND6 (P18933); mt:ND4L (P18934); ND-75 (Q94511); ND-23 (Q9VF27; by similarity); ND-30 (Q9VZU4; by similarity)
- Drosophila miranda (Fruit fly): mt:ND1 (P84305)
- Drosophila nasuta F (Fruit fly): mt:ND4L (Q9T4R3)
- Drosophila obscura (Fruit fly): mt:ND1 (P84304)
- Drosophila persimilis (Fruit fly): mt:ND1 (P84294)
- Drosophila pseudoobscura bogotana (Fruit fly): mt:ND1 (P84295)
- Drosophila sechellia (Fruit fly): mt:ND2 (P29868)
- Drosophila simulans (Fruit fly): mt:ND2 (P29869)
- Drosophila subobscura (Fruit fly): mt:ND1 (P51937); mt:ND3 (P51940)
- Drosophila subsilvestris (Fruit fly): mt:ND1 (P51938)
- Drosophila tristis (Fruit fly): mt:ND1 (P84302)
- Drosophila yakuba (Fruit fly): mt:ND2 (P03895); mt:ND3 (P07705); mt:ND5 (P07706); mt:ND4 (P07707); mt:ND4L (P07708); mt:ND6 (P07709); mt:ND1 (P07710)
- Dugong dugon (Dugong) (Trichechus dugon): MT-ND6 (Q8W9M5; by similarity); MT-ND5 (Q8W9M6); MT-ND4 (Q8W9M7); MT-ND4L (Q8W9M8; physiological direction left-to-right; by similarity); MT-ND3 (Q8W9M9; by similarity); MT-ND2 (Q8W9N5; by similarity); MT-ND1 (Q8W9N6; by similarity)
- Echinops telfairi (Lesser hedgehog tenrec): MT-ND4L (Q9G385; physiological direction left-to-right; by similarity)
- Echinosorex gymnura (Moon rat): MT-ND4L (Q953L2; physiological direction left-to-right; by similarity)
- Ectophylla alba (White bat) (Honduran fruit bat): MT-ND4L (Q1HV41; physiological direction left-to-right; by similarity)
- Eidolon helvum (Straw-colored fruit bat): MT-ND2 (Q330A7; by similarity)
- Elaphodus cephalophus (Tufted deer): MT-ND4L (Q9B987; physiological direction left-to-right; by similarity)
- Elephas maximus (Indian elephant): MT-ND6 (Q2I3G3; by similarity); MT-ND5 (Q2I3G4; by similarity); MT-ND4 (Q2I3G5; by similarity); MT-ND4L (Q2I3G6; physiological direction left-to-right; by similarity); MT-ND3 (Q2I3G7; by similarity); MT-ND2 (Q2I3H3; by similarity); MT-ND1 (Q2I3H4; by similarity)
- Eligmodontia typus (Highland gerbil mouse): MT-ND3 (O21549; by similarity)
- Emballonura alecto (Philippine sheath-tailed bat) (Small Asian sheath-tailed bat): MT-ND1 (Q8M893; by similarity)
- Equus asinus (Donkey) (Equus africanus asinus): MT-ND1 (P92475; by similarity); MT-ND2 (P92476; by similarity); MT-ND3 (P92482; by similarity); MT-ND4L (P92483; physiological direction left-to-right; by similarity); MT-ND4 (P92484; by similarity); MT-ND5 (P92485; by similarity); MT-ND6 (P92486; by similarity)
- Equus caballus (Horse): MT-ND1 (P48652; by similarity); MT-ND2 (P48653; by similarity); MT-ND3 (P48654; by similarity); MT-ND4 (P48655; by similarity); MT-ND5 (P48656; by similarity); MT-ND6 (P48657; by similarity); MT-ND4L (P48658; physiological direction left-to-right; by similarity)
- Erignathus barbatus (Bearded seal): MT-ND4L (Q08H76; physiological direction left-to-right; by similarity)

Enzyme classification: EC 7.1.1.2, NADH:ubiquinone reductase (H(+)-translocating)
Gene Ontology function: GO:0008137 NADH dehydrogenase (ubiquinone) activity
Cross-references: EcoCyc NADH-DEHYDROG-A-RXN; MetaCyc NADH-DEHYDROG-A-RXN; KEGG R11945
Rhea entry RHEA:29091. (part 1 of 3)
